MNXR164821: reaction in the MetaNetX namespace

Reaction: a holo acp domain within a [polyketide synthase] (MNXM3339) + L-ornithine (MNXM741175) + desulfo-7-deoxycylindrospermopsin (MNXM819380) = L-arginine (MNXM739527) + (4E,6E,9S,10E)-12-guanidino-9-hydroxy-10-methyl-3-oxododeca-4,6,10-trienoyl-[CyrF PKS] (MNXM743854)
Mass and charge balanced.
Compounds:
- a holo acp domain within a [polyketide synthase] (MNXM3339; metacycM:Polyketide-ACP-Proteins), C14H25N3O8PS*2, charge -1, SMILES [*]N[C@@H](COP(=O)([O-])OCC(C)(C)[C@@H](O)C(=O)NCCC(=O)NCCS)C([*])=O
- L-ornithine (MNXM741175; chebi:46911), C5H13N2O2, charge 1, SMILES [NH3+]CCC[C@H]([NH3+])C(=O)[O-]
- desulfo-7-deoxycylindrospermopsin (MNXM819380; metacycM:CPD-22144), C15H22N5O3, charge 1, SMILES C[C@@H]1[C@H]2CNC3=[N+]2[C@@H](C[C@H](CC2=CC(=O)NC(=O)N2)N3)C[C@@H]1O
- L-arginine (MNXM739527; chebi:32682), C6H15N4O2, charge 1, SMILES NC(=[NH2+])NCCC[C@H]([NH3+])C(=O)[O-]
- (4E,6E,9S,10E)-12-guanidino-9-hydroxy-10-methyl-3-oxododeca-4,6,10-trienoyl-[CyrF PKS] (MNXM743854; metacycM:Cylidrospermopsin-Intermediate-ACP), C28H45N6O11PS*2, charge 0, SMILES [*]N[C@@H](COP(=O)([O-])OCC(C)(C)[C@@H](O)C(=O)NCCC(=O)NCCSC(=O)CC(=O)/C=C/C=C/C[C@H](O)/C(C)=C/CNC(N)=[NH2+])C([*])=O
EC numbers: 2.1.4

The same reaction in each source database:
- MetaCyc RXN-20450: L-arginine + (4E,6E,9S,10E)-12-guanidino-9-hydroxy-10-methyl-3-oxododeca-4,6,10-trienoyl-[CyrF PKS] => L-ornithine + desulfo-7-deoxycylindrospermopsin + a holo acp domain within a [polyketide synthase]
